Equation: isophthalate + ATP + CoA = isophthalyl-CoA + AMP + diphosphate
Participants:
- isophthalate [isophthalate(2−)]: CHEBI:30803; formula C8H4O4, charge -2; SMILES O=C([O-])c1cccc(C(=O)[O-])c1
- ATP [ATP(4−)]: CHEBI:30616; formula C10H12N5O13P3, charge -4; SMILES Nc1ncnc2c1ncn2[C@@H]1O[C@H](COP(=O)([O-])OP(=O)([O-])OP(=O)([O-])[O-])[C@@H](O)[C@H]1O
- CoA [coenzyme A(4−)]: CHEBI:57287; formula C21H32N7O16P3S, charge -4; SMILES CC(C)(COP(=O)([O-])OP(=O)([O-])OC[C@H]1O[C@@H](n2cnc3c(N)ncnc32)[C@H](O)[C@@H]1OP(=O)([O-])[O-])[C@@H](O)C(=O)NCCC(=O)NCCS
- isophthalyl-CoA [isophthalyl-CoA(5−)]: CHEBI:143791; formula C29H35N7O19P3S, charge -5; SMILES CC(C)(COP(=O)([O-])OP(=O)([O-])OC[C@H]1O[C@@H](n2cnc3c(N)ncnc32)[C@H](O)[C@@H]1OP(=O)([O-])[O-])[C@@H](O)C(=O)NCCC(=O)NCCSC(=O)c1cccc(C(=O)[O-])c1
- AMP [adenosine 5'-monophosphate(2−)]: CHEBI:456215; formula C10H12N5O7P, charge -2; SMILES Nc1ncnc2c1ncn2[C@@H]1O[C@H](COP(=O)([O-])[O-])[C@@H](O)[C@H]1O
- diphosphate [diphosphate(3−)]: CHEBI:33019; formula HO7P2, charge -3; SMILES O=P([O-])([O-])OP(=O)([O-])O
Reaction SMILES (left to right): O=C([O-])C1=CC=CC(C(=O)[O-])=C1.NC1=NC=NC2=C1N=CN2[C@@H]1O[C@H](COP(=O)([O-])OP(=O)([O-])OP(=O)([O-])[O-])[C@@H](O)[C@H]1O.CC(C)(COP(=O)([O-])OP(=O)([O-])OC[C@H]1O[C@@H](N2C=NC3=C2N=CN=C3N)[C@H](O)[C@@H]1OP(=O)([O-])[O-])[C@@H](O)C(=O)NCCC(=O)NCCS>>CC(C)(COP(=O)([O-])OP(=O)([O-])OC[C@H]1O[C@@H](N2C=NC3=C2N=CN=C3N)[C@H](O)[C@@H]1OP(=O)([O-])[O-])[C@@H](O)C(=O)NCCC(=O)NCCSC(=O)C1=CC=CC(C(=O)[O-])=C1.NC1=NC=NC2=C1N=CN2[C@@H]1O[C@H](COP(=O)([O-])[O-])[C@@H](O)[C@H]1O.O=P([O-])([O-])OP(=O)([O-])O
Status: approved, chemically balanced.
Specific form of: a carboxylate + ATP + CoA = an acyl-CoA + AMP + diphosphate (RHEA:24336)

Enzymes curated in Swiss-Prot (1 proteins, 1 organisms):
- Syntrophorhabdus aromaticivorans (strain DSM 17771 / JCM 13376 / UI): SynarDRAFT_0375 (P0DYA6; physiological direction left-to-right; experimental; PMID:30647456)

Literature: PMID:30647456

Enzyme classification: EC 6.2.1.58, isophthalate--CoA ligase
Cross-references: MetaCyc RXN-20751; KEGG R12485
Rhea entry RHEA:61636.
